anthocyanidin reductase [(2S)-flavan-3-ol-forming]
Rhea reaction RHEA:51420

Enzyme classification: EC 1.3.1.112, anthocyanidin reductase [(2S)-flavan-3-ol-forming]
Equation: a (2S,3S)-flavan-3-ol + 2 NADP(+) = an anthocyanidin with a 3-hydroxy group + 2 NADPH + 2 H(+)
Left side:
- a (2S,3S)-flavan-3-ol [(2S,3S)-flavan-3-ol]: CHEBI:134089; formula C15H4O2R10, charge 0; SMILES *c1c(*)c(*)c([C@@H]2Oc3c(*)c(*)c(*)c(*)c3C(*)[C@@H]2O)c(*)c1*
- 2 x NADP(+) [NADP(3−)]: CHEBI:58349; formula C21H25N7O17P3, charge -3; SMILES NC(=O)c1ccc[n+]([C@@H]2O[C@H](COP(=O)([O-])OP(=O)([O-])OC[C@H]3O[C@@H](n4cnc5c(N)ncnc54)[C@H](OP(=O)([O-])[O-])[C@@H]3O)[C@@H](O)[C@H]2O)c1
Right side:
- an anthocyanidin with a 3-hydroxy group [3-hydroxyanthocyanidin betaine]: CHEBI:134087; formula C15O2R10, charge 0; SMILES *c1c(*)c(*)c(-c2[o+]c3c(*)c(*)c(*)c(*)c3c(*)c2[O-])c(*)c1*
- 2 x NADPH [NADPH(4−)]: CHEBI:57783; formula C21H26N7O17P3, charge -4; SMILES NC(=O)C1=CN([C@@H]2O[C@H](COP(=O)([O-])OP(=O)([O-])OC[C@H]3O[C@@H](n4cnc5c(N)ncnc54)[C@H](OP(=O)([O-])[O-])[C@@H]3O)[C@@H](O)[C@H]2O)C=CC1
- 2 x H(+) [hydron]: CHEBI:15378; formula H, charge 1; SMILES [H+]
Reaction SMILES (left to right): *C1=C(*)C(*)=C([C@@H]2OC3=C(*)C(*)=C(*)C(*)=C3C(*)[C@@H]2O)C(*)=C1*.NC(=O)C1=CC=C[N+]([C@@H]2O[C@H](COP(=O)([O-])OP(=O)([O-])OC[C@H]3O[C@@H](N4C=NC5=C4N=CN=C5N)[C@H](OP(=O)([O-])[O-])[C@@H]3O)[C@@H](O)[C@H]2O)=C1.NC(=O)C1=CC=C[N+]([C@@H]2O[C@H](COP(=O)([O-])OP(=O)([O-])OC[C@H]3O[C@@H](N4C=NC5=C4N=CN=C5N)[C@H](OP(=O)([O-])[O-])[C@@H]3O)[C@@H](O)[C@H]2O)=C1>>*C1=C(*)C(*)=C(C2=[O+]/C3=C(*)C(*)=C(*)C(*)=C3/C(*)=C\2[O-])C(*)=C1*.NC(=O)C1=CN([C@@H]2O[C@H](COP(=O)([O-])OP(=O)([O-])OC[C@H]3O[C@@H](N4C=NC5=C4N=CN=C5N)[C@H](OP(=O)([O-])[O-])[C@@H]3O)[C@@H](O)[C@H]2O)C=CC1.NC(=O)C1=CN([C@@H]2O[C@H](COP(=O)([O-])OP(=O)([O-])OC[C@H]3O[C@@H](N4C=NC5=C4N=CN=C5N)[C@H](OP(=O)([O-])[O-])[C@@H]3O)[C@@H](O)[C@H]2O)C=CC1.[H+].[H+]
Status: approved, chemically balanced.
Cross-references: MetaCyc RXN-17717; KEGG R11427
Comment: Cited in: "Anthocyanidin reductase gene expression and accumulation of flavan-3-ols in grape berry." Fujita A., Soma N., Goto-Yamamoto N., Shindo H., Kakuta T., Koizumi T., Hashizume K. Am. J. Enol. Vitic. 56:336-342(2005)

Enzymes curated in Swiss-Prot (3 proteins, 1 organisms):
- Vitis vinifera (Grape): ANR, Anthocyanidin reductase ((2S)-flavan-3-ol-forming) (D7U6G6; by similarity); ANR, Anthocyanidin reductase ((2S)-flavan-3-ol-forming) (Q5FB34; experimental; PMID:20030585); ANR, Anthocyanidin reductase ((2S)-flavan-3-ol-forming) (Q7PCC4; by similarity)

Literature: PMID:20030585
